MNXR156659: R 3 hydroxy 5Z 8Z tetradecedienic acid exchange

Reaction: 3 hydroxy 5Z 8Z tetradecedienic acid [side 1] = 3 hydroxy 5Z 8Z tetradecedienic acid [side 2]
Mass and charge balanced. Transport between compartments.
Compounds:
- 3 hydroxy 5Z 8Z tetradecedienic acid (MNXM1092468; biggM:R_3htd58e)

The same reaction in each source database:
- BiGG EX_R_3htd58e_e (R 3 hydroxy 5Z 8Z tetradecedienic acid exchange): 3 hydroxy  5Z 8Z  tetradecedienic acid [model boundary] = 3 hydroxy  5Z 8Z  tetradecedienic acid [extracellular]
- BiGG RHA142tex (R 3 Hydroxy acid transport diffusion C142 extracellularperiplasm): 3 hydroxy  5Z 8Z  tetradecedienic acid [extracellular] = 3 hydroxy  5Z 8Z  tetradecedienic acid [periplasm]
- BiGG RHA142tpp (R 3 Hydroxy acid transport diffusion C142 periplasm): 3 hydroxy  5Z 8Z  tetradecedienic acid [cytosol] = 3 hydroxy  5Z 8Z  tetradecedienic acid [periplasm]
